4-hydroxyretinoic acid
Danio rerio, Comparative Toxicogenomics Database, MeSH C019429

Effects on cell and tissue processes:
- 4-hydroxyretinoic acid inhibits the reaction [triphenyl phosphate results in increased pericardium morphogenesis], in Embryo, Nonmammalian, Pericardium (PMID 29529285)
